References for The Gluconate:H+ Symporter (GntP) Family (TC 2.A.8)
============================================================

Anfora, A.T., and R.A. Welch. (2006). DsdX is the second D-serine transporter in uropathogenic Escherichia coli clinical isolate CFT073. J. Bacteriol. 188: 6622-6628.
Bates Utz, C., A.B. Nguyen, D.J. Smalley, A.B. Anderson, and T. Conway. (2004). GntP is the Escherichia coli fructuronic acid transporter and belongs to the UxuR regulon. J. Bacteriol. 186: 7690-7696.
Bausch, C., N. Peekhaus, C. Utz, T. Blais, E. Murray, T. Lowary, and T. Conway. (1998). Sequence analysis of the GntII (subsidiary) system for gluconate metabolism reveals a novel pathway for L-idonic acid catabolism in Escherichia coli. J. Bacteriol. 180: 3704-3710.
Duo, M., S. Hou, and D. Ren. (2008). Identifying Escherichia coli genes involved in intrinsic multidrug resistance. Appl. Microbiol. Biotechnol. 81: 731-741.
Fujita, Y., T. Fujita, Y. Miwa, J. Nihashi, and Y. Aratani. (1986). Organization and transcription of the gluconate operon, gnt, of Bacillus subtilis. J. Biol. Chem. 261: 13744-13753.
Gómez, K.M., A. Rodríguez, Y. Rodriguez, A.H. Ramírez, and T. Istúriz. (2011). The subsidiary GntII system for gluconate metabolism in Escherichia coli: alternative induction of the gntV gene. Biol Res 44: 269-275.
Letek, M., N. Valbuena, A. Ramos, E. Ordóñez, J.A. Gil, and L.M. Mateos. (2006). Characterization and use of catabolite-repressed promoters from gluconate genes in Corynebacterium glutamicum. J. Bacteriol. 188: 409-423.
Mosimann, M., S. Goshima, T. Wenzler, A. Lüscher, N. Uozumi, and P. Mäser. (2010). A Trk/HKT-type K+ transporter from Trypanosoma brucei. Eukaryot. Cell. 9: 539-546.
Peekhaus, N. and T. Conway. (1998). Positive and negative transcriptional regulation of the Escherichia coli gluconate regulon gene gntT by GntR and the cyclic AMP (cAMP)-cAMP receptor protein complex. J. Bacteriol. 180: 1777-1785.
Peekhaus, N., S. Tong, J. Reizer, M.H. Saier, Jr., E. Murray, and T. Conway. (1997). Characterization of a novel transporter family that includes multiple Escherichia coli gluconate transporters and their homologues. FEMS Microbiol. Lett. 147: 233-238.
Porco, A., E.E. Gamero, E. Mylonás, and T. Istúriz. (2008). Gluconate as suitable potential reduction supplier in Corynebacterium glutamicum: cloning and expression of gntP and gntK in Escherichia coli. Biol Res 41: 349-358.
Porco, A., N. Peekhaus, C. Bausch, S. Tong, T. Isturiz, and T. Conway. (1997). Molecular genetic characterization of the Escherichia coli gntT gene of GntI, the main system for gluconate metabolism. J. Bacteriol. 179: 1584-1590.
Prakash, S., G. Cooper, S. Singhi, and M.H. Saier, Jr. (2003). The ion transporter superfamily. Biochim. Biophys. Acta 1618: 79-92.
Reizer, A., J. Deutscher, M.H. Saier, Jr., and J. Reizer. (1991). Analysis of the gluconate (gnt) operon of Bacillus subtilis. Mol. Microbiol. 5: 1081-1089.
Rodionov, D.A., P. Hebbeln, A. Eudes, J. ter Beek, I.A. Rodionova, G.B. Erkens, D.J. Slotboom, M.S. Gelfand, A.L. Osterman, A.D. Hanson, and T. Eitinger. (2009). A novel class of modular transporters for vitamins in prokaryotes. J. Bacteriol. 191: 42-51.
Rodionov, D.A., P.S. Novichkov, E.D. Stavrovskaya, I.A. Rodionova, X. Li, M.D. Kazanov, D.A. Ravcheev, A.V. Gerasimova, A.E. Kazakov, G.Y. Kovaleva, E.A. Permina, O.N. Laikova, R. Overbeek, M.F. Romine, J.K. Fredrickson, A.P. Arkin, I. Dubchak, A.L. Osterman, and M.S. Gelfand. (2011). Comparative genomic reconstruction of transcriptional networks controlling central metabolism in the Shewanella genus. BMC Genomics 12Suppl1: S3.
Song, Z. and L. Luo. (2012). Escherichia coli mutants induced by multi-ion irradiation. J Radiat Res 53: 854-859.
Tong, S., A. Porco, T. Isturiz, and T. Conway. (1996). Cloning and molecular genetic characterization of the Escherichia coli gntR, gntK, and gntU genes of GntI, the main system for gluconate metabolism. J. Bacteriol. 178: 3260-3269.
Yang, M., T. Mu, W. Zhong, A.M. Olajuyin, and J. Xing. (2017). Analysis of gluconate metabolism for pyruvate production in engineered Escherichia coli based on genome-wide transcriptomes. Lett Appl Microbiol 65: 165-172.